Reaction pathway of aryl diazonium salts
Electrochemical deamination functionalization via C–N bond cleavage and radical formation. Zhenlei Zou, et al. Chem Sci. 2025 Sep 22;16(40). PMC12477711, S2

The reaction pathway of aryl diazonium salts
